CAV2 (caveolin 2)
Signalling relations curated in SPIKE. Organism: Homo sapiens.

- Member of: Caveolins (family)
- Interacts with: NCK1 (IP) [PMID 16189514]; FLOT2 (IP) [PMID 16189514]; KAT5 (IP) [PMID 10212252]; GOLGB1 (IP) [PMID 16169070]; RADIL (IP) [PMID 17353931]; POU3F3 (IP) [PMID 17353931]; CAV1 (IP) [PMID 16189514]; HSPA5 [PMID 19632185]; ID1 [PMID 17855368]; DMBT1 (IP) [PMID 17353931]; CTNNB1 [PMID 17785436]; EGFR (Y2H) [PMID 17145710]; SCP2 [PMID 15182174]; UBE2M (IP) [PMID 17353931]